Pathway figure: Proposed signal transduction pathway of dark-induced senescence
Paper: Genetic Interaction Among Phytochrome, Ethylene and Abscisic Acid Signaling During Dark-Induced Senescence in Arabidopsis thaliana. Hiroaki Ueda, et al. Front Plant Sci. 2020;11:564. PMC7253671, F5

Caption: A proposed signal transduction pathway of dark-induced senescence. Dark-induced senescence is mainly regulated by the red light pathway involving phyB and PIF4/PIF5. PIF4 and PIF5 regulate ethylene synthesis and signaling to progress leaf senescence in addition to ABA signaling. ABA mainly promotes leaf senescence via ethylene signaling. PIF4 and PIF5 also directly regulate senescence-induced senescence regulators (SIRs) including the NAC transcription factor ORE1, and senescence-induced senescence executors (SIEs) such as Chla-degrading enzyme SGR1, at the early stage of leaf senescence. At later stages, SIRs enhance their own expression and activity through a positive feedback regulation, which elevates SIE expression and reinforce leaf senescence (senescence syndrome). Furthermore, blue light is thought to repress dark-induced senescence through cryptochrome (CRY) and cryptochrome-interacting basic-helix-loop-helix (CIB).
